Candidate Homo sapiens genes, from OCR of the figure and alias matching: FAS, ACACA, SREBF1, PIK3R4, PIK3CB, AKT2, ABCA1, PIK3CA, LDLR, ACACB, PIK3R3, PIK3R6, MYLIP, AKT1, PIK3CG, SREBF2, PIK3CD, AKT3, PIK3R5, MTOR

Caption: Receptor tyrosine kinase/PI3K/Akt signaling via upregulation of SREBP-1 promotes fatty acid synthesis and cholesterol uptake. ACC and FAS are direct downstream genes of SREBP-1 and key molecules in the regulation of de novo fatty acid synthesis. LDLR is upregulated by SREBP-1 to promote cholesterol uptake. Activation of LXR stimulates ABCA1 expression and promotes cholesterol efflux; it also reduces LDLR levels via upregulating Idol, a ubiquitin ligase E3. The light red boxes designate the molecules upregulated in glioblastoma (GBM) and could be potential therapeutic targets in GBM. The light blue boxes signify the molecules that negatively regulate GBM growth. Fatostatin is a SREBP-1 inhibitor; GW3965 is a LXR synthetic agonist; HMG-CoA R is a key enzyme in the pathway of de novo cholesterol synthesis; and statin is a HMG-CoA R inhibitor.HMG-CoA R: HMG-CoA reductase; LDLR: Low-density lipoprotein receptor; RTK: Receptor tyrosine kinase.
Paper: Lipid metabolism emerges as a promising target for malignant glioma therapy. Deliang Guo, et al. CNS Oncol. 2013 May;2(3):289-299. PMC3804348, Figure 1
Pathway figure: Regulation of lipid metabolism in glioblastoma and the therapeutic drug targets
